A lipid-related gene of Mus musculus (LIPID MAPS Proteome Database).

EC Number: 1.1.1.-
Function: Exhibits an oxidoreductive catalytic activity towards retinoids. Most efficient as an NADPH-dependent retinal reductase. Displays high activity toward 9-cis and all-trans-retinol. Also involved in the metabolism of short-chain aldehydes. No steroid dehydrogenase activity detected. Might be the key enzyme in the formation of 11-cis-retinal from 11-cis-retinol during regeneration of the cone visual pigments (By similarity). {ECO:0000250}.
Similarity: Belongs to the short-chain dehydrogenases/reductases (SDR) family. {ECO:0000305}.
KEGG pathways: Metabolic pathways; Retinol metabolism
Reactome pathways: The canonical retinoid cycle in rods (twilight vision)
GO function: retinol dehydrogenase activity (ISS)
GO process: response to stimulus (IEA); retinol metabolic process (ISS); visual perception (IEA)
GO component: intracellular (ISS)
Domains: Glucose/ribitol dehydrogenase; NAD(P)-binding domain; Short-chain dehydrogenase/reductase SDR

This is Rdh12, retinol dehydrogenase 12 (Mus musculus).